1,4-dihydroxy-2-naphthoyl-CoA hydrolase
KEGG ortholog K12073
EC: 3.1.2.28

Reactions catalysed:
1,4-Dihydroxy-2-naphthoyl-CoA + H2O <=> 1,4-Dihydroxy-2-naphthoate + CoA (R07262)

Pathways:
Ubiquinone and other terpenoid-quinone biosynthesis (map00130)
Metabolic pathways (map01100)
Biosynthesis of secondary metabolites (map01110)
Biosynthesis of cofactors (map01240)

Modules:
Phylloquinone biosynthesis, chorismate (+ phytyl-PP) => phylloquinol (M00932)

Functional classification:
Enzymes > 3. Hydrolases > 3.1  Acting on ester bonds > 3.1.2  Thioester hydrolases > 3.1.2.28  1,4-dihydroxy-2-naphthoyl-CoA hydrolase

Genes in model organisms:
Synechocystis sp. PCC 6803: slr0204

Cross-references:
COG: COG0824

References:
Widhalm JR et al. A dedicated thioesterase of the Hotdog-fold family is required for the biosynthesis of the naphthoquinone ring of vitamin K1. Proc Natl Acad Sci U S A 106:5599-603 (2009) doi:10.1073/pnas.0900738106
